# MntR regulon

Organism: Staphylococcus epidermidis ATCC 12228
Source: RegPrecise 3
Regulator type: Transcription factor
Regulation mode: repressor
Size: 4 genes in 2 operons
Method: comparative genomics reconstruction; positions are relative to the first gene's start codon

Regulated operons:
Operon mntH
  Sites: TTTTTAGGTTGACCTAATAT at -51 (score 6.3); TATTTAGGTTAATATATTCT at -29 (score 4.6)
  mntH (SE0803): Mn2+/Fe2+ transporter, NRAMP family
Operon mntA-mntB-mntC
  Site: AAATTAGGTTAACCTAAACT at -42 (score 6.4)
  mntA (SE0407): manganese ABC transport system ATPase component MntA
  mntB (SE0406): manganese ABC transport system membrane protein MntB
  mntC (SE0405): manganese ABC transport system substrate-binding protein MntC

Biological process: Manganese homeostasis
Effector: Manganese ion, (Mn2+)
Regulator family: DtxR
Regulator locus tag: SE0408
Regulog: MntR - Staphylococcaceae
